Organisms with evidence: not recorded in this copy
Source: MetaCyc

Reactions in order:
1. a (3R)-3-hydroxyhexadecanoyl-[acp] + UDP-2-acetamido-3-amino-2,3-dideoxy-α-D-glucopyranose => UDP-2-acetamido-2,3-dideoxy-3-{[(3R)-3-hydroxyhexadecanoyl]amino}-α-D-glucopyranose + a soluble [acyl-carrier protein] (EC 2.3.1.305)
   enzyme: acyl-ACP--UDP-3-acetamido-2-amino-2,3-dideoxy-alpha-D-glucopyranose N-acyltransferase, gene not recorded
2. UDP-2-acetamido-2,3-dideoxy-3-{[(3R)-3-hydroxyhexadecanoyl]amino}-α-D-glucopyranose + H2O => UDP-3-N-[(3R)-3-hydroxyhexanoyl]-α-3-amino-3-deoxy-D-glucosamine + acetate (EC 3.5.1.108)
   enzyme: UDP-3-N-acyl-N-acetyl-alpha-3-amino-3-deoxy-D-glucosamine deacetylase, gene not recorded
3. a (3R)-3-hydroxydodecanoyl-[acp] + UDP-3-N-[(3R)-3-hydroxyhexanoyl]-α-3-amino-3-deoxy-D-glucosamine => UDP-2-N-[(3R)-3-hydroxydodecanoyl]-3-N-[(3R)-3-hydroxyhexanoyl]-α-3-amino-3-deoxy-D-glucosamine + a soluble [acyl-carrier protein] + H+ (EC 2.3.1.191)
   enzyme: UDP-3-N-(acyl)-alpha-3-amino-3-deoxy-D-glucosamine N-acyltransferase, gene not recorded
4. UDP-2-N-[(3R)-3-hydroxydodecanoyl]-3-N-[(3R)-3-hydroxyhexanoyl]-α-3-amino-3-deoxy-D-glucosamine + H2O => lipid X (Brucella) + UMP + 2 H+ (EC 3.6.1.54)
   no enzyme is linked to this step in the database
5. lipid X (Brucella) + UDP-2-N-[(3R)-3-hydroxydodecanoyl]-3-N-[(3R)-3-hydroxyhexanoyl]-α-3-amino-3-deoxy-D-glucosamine => dephospho-lipid IVA (Brucella) + UDP + H+ (EC 2.4.1.182)
   enzyme: lipid-A-disaccharide synthase, gene not recorded
6. dephospho-lipid IVA (Brucella) + ATP => lipid IVA (Brucella) + ADP + H+ (EC 2.7.1.130)
   enzyme: tetraacyldisaccharide 4'-kinase, gene not recorded

The pathway described above is: lipid IVA biosynthesis (2,3-diamino-2,3-dideoxy-D-glucopyranose-containing)

Identifier: PWY2B4Q-4
Synonyms: lipid-A-precursor biosynthesis (Brucella)
Pathway class: Lipid IVA Biosynthesis
Linked pathways: a (3R)-3-hydroxydecanoyl-[acp] -> palmitate biosynthesis II (type II fatty acid synthase)
Expected taxonomic range: Bacteria
Key reactions: RXN-22424
